indole-3-acetate degradation V

Organism: Arabidopsis thaliana
Source: AraCyc 15.0

Identifier: PWY-5788
Synonyms: 6-OH-IAA-amino acid conjugate biosynthesis; 6-hydroxy-indole-3-acetyl amino acid biosynthesis; IAA degradation V
Pathway class: Indole-3-acetate Inactivation
Evidence: experimental
References: PMID 17548096

Summary:
IAA (indole-3-acetic acid), one of the most common active forms of the phytohormone auxin, is often present in conjugated forms. Free IAA is involved in regulating many aspects of plant growth from embryogenesis to root and shoot development and reproduction. Meanwhile, conjugated forms of auxin play varied roles: some still have biological activity, others serve as inactive storage forms, and some appear to be permanently inactivated [PMID 15749753].

A number of different IAA metabolites have been isolated in Arabidopsis, including indole-3-acetyl-alanine, indole-3-acetyl-leucine, indole-3-acetyl-aspartate, indole-3-acetyl-glutamate, 2-oxindole-3-acetyl-asp, and indole-3-acetyl-β-1-D-glucose (rev in [PMID 15749753]). But, new conjugated forms of IAA continue to be identified through improved isolation and verification technologies, including 6-hydroxy-IAA-valine (6-OH-IAA-Val) and 6-hydroxy-IAA-phenylalanine (6-OH-IAA-Phe). These were identified using LC-ESI-MS/MS techniques and compared to synthetically prepared standards that were confirmed using NMR spectroscopy and mass spectrometry [PMID 17548096]. Radiotracer labeling studies indicate that 6-OH-IAA-Val and 6-OH-IAA-Phe can be generated using deuterated forms of IAA-Val and IAA-Phe respectively, whereas they do not seem to arise from a 6-hydroxy-IAA precursor [PMID 17548096]. Neither IAA-Val nor IAA-Phe have been isolated from Arabidopsis to date, though there is some evidence for the presence of these compounds in mosses and liverworts [PMID 10562246]. Moreover some GH3 family members from Arabidopsis can synthesis IAA-Val and/or IAA-Phe in vitro [PMID 15659623], and a recombinant IAA-amide hydrolase from Arabidopsis, ILR1, can act on IAA-Phe and IAA-Val [PMID 7792599]. Additional conjugates of these compounds, namely oxindole-3-acetyl-valine and oxindole-3-acetyl-phenylalanine, were also generated during the radiotracing studies. These IAA metabolites have not been encountered in Arabidopsis plants yet, either, but will be investigated in the future. 

Neither 6-OH-IAA-Val nor 6-OH-IAA-phenylalanine show auxin activity in root elongation assays in Arabidopsis seedlings, suggesting that they are inactive products of auxin catabolism [PMID 17548096]. Subsequent modifications to these molecules are likely [PMID 17548096] and need to be characterized to yield a full understanding of auxin metabolism in Arabidopsis.

Steps:
1. indole-3-acetate + L-valine + ATP => H+ + indole-3-acetyl-valine + AMP + diphosphate (EC 6.3; RXN-9083)
   enzyme: indole-3-acetyl-valine synthetase, encoded by AT4G27260.1, AT2G23170.1; evidence: experimental, PMID 15659623
   enzyme: indole-3-acetic acid amido synthetase, encoded by AT1G59500.1, AT4G37390.1; evidence: computational
   enzyme: indole-3-acetyl-valine synthetase, encoded by AT5G54510.1; evidence: experimental, PMID 15659623. Note: Although IAA-Val has not be found in Arabidopsis to date, the presence of downstream metabolic products argues for its existence, possibly as a short-lived intermediate [PMID 17548096].
   enzyme: AT2G14960.1, encoded by AT2G14960.1; evidence: computational
2. indole-3-acetyl-valine => 6-hydroxy-indole-3-acetyl-valine (RXN-9079)
   no enzyme is linked to this step in the database
3. indole-3-acetate + L-phenylalanine + ATP => H+ + indole-3-acetyl-phenylalanine + AMP + diphosphate (EC 6.3; RXN-9084)
   enzyme: AT2G14960.1, encoded by AT2G14960.1; evidence: computational
   enzyme: indole-3-acetyl-phenylalanine synthetase, encoded by AT5G54510.1; evidence: experimental, PMID 15659623. Note: IAA-Phe has not been detected directly in Arabidopsis thaliana, but 6-hydroxy-indole-3-acetyl-phenylalanine has been experimentally detected and IAA-Phe is a predicted intermediate [PMID 17548096].
   enzyme: AT2G47750.1, encoded by AT2G47750.1; evidence: computational
   enzyme: indole-3-acetyl-phenylalanine synthetase, encoded by AT4G27260.1, AT2G23170.1, AT1G59500.1, AT4G37390.1, AT1G28130.1; evidence: experimental, PMID 15659623
   enzyme: indole-3-acetyl-phenylalanine synthetase, encoded by AT5G13380.1, AT5G13370.1, AT5G13350.1, AT5G13360.3; evidence: computational
4. indole-3-acetyl-phenylalanine => 6-hydroxy-indole-3-acetyl-phenylalanine (RXN-9080)
   no enzyme is linked to this step in the database

Genes (12): WES1, GH3.4, DFL1, GH3.3, GH3.1, BRU6, GH3.9, AT5G13380, AT5G13370, AT5G13350, AT5G13360, GH3.17
